Curated chemical-gene interactions, Comparative Toxicogenomics Database
Organism: organism not stated

Effects on cell and tissue processes:
- the compound inhibits the reaction [PDYN protein results in decreased vasoconstriction], in Ear, Arteries (PMID 2987744)

Compound: adrenorphin (MeSH C039700)
